# Debecarasib (USAN)
KEGG drug D13267

Properties:
  Formula: C35H37F3N8O3S
  Exact mass: 706.2661
  Mol weight: 706.78

Efficacy:
  Antineoplastic

Targets:
  KRAS* [HSA_VAR:3845v1]

Pathways of the targets:
  Ras signaling pathway (hsa04014)
  PI3K-Akt signaling pathway (hsa04151)
  Pathways in cancer (hsa05200)

Classification:
  Target-based classification of drugs > Not elsewhere classified > Environmental information processing > G protein > KRAS* [HSA_VAR:3845v1]

Comment:
  Treatment of advanced solid tumors

Cross-references:
  CAS: 2991354-62-0
  PubChem: 527701170
